Pathway: fatty acid biosynthesis
Organism: Karelsulcia muelleri (strain GWSS) (Sulcia muelleri)

Class: Lipid metabolism

Member: Acyl carrier protein, gene acpP (SMGWSS_016), UniProt A8Z6C5
  Location: Cytoplasm
  Function: Carrier of the growing fatty acid chain in fatty acid biosynthesis.
  Evidence for the pathway: by sequence model
